KRT6B (keratin 6B)
Signalling relations curated in SPIKE. Organism: Homo sapiens.

Interacts with: KRT15 (IP) [PMID 16189514]; KRT19 (IP) [PMID 16189514]